Glyoxalase metabolism

Organism: Theileria parva Muguga
Source: Library of Apicomplexan Metabolic Pathways (LAMP)

The pathway map below for Theileria is same as the glyoxalase metabolism pathway of Plasmodium falciparum and Toxoplasma gondii. In P. falciparum, D-lactate is produced in addition to L-lactate. The stereo-specificity of lactate dehydrogenase suggests the possibility of D-lactate being produced from methylglyoxal. In glycolysis, one of the intermediates is glycerone phosphate (dihydroxyacetone phosphate). The conversion of it to methylglyoxal, a toxic product can take place either spontaneously or by the action of enzyme methylglyoxal synthase in various organisms. In P. falciparum, there are no genes for methylglyoxal synthase identified and no enzymatic activity was experimentally detected. This suggests that this reaction takes place spontaneously. The genes for glyoxalase-I and glyoxalase-II are present in P. falciparum genome and their activities are also experimentally detected with parasite having 2-3 fold higher specific activities. The presence of different kinetic properties between enzymes from parasite material and from that of erythrocytes was also observed [1]. The ortholog for the enzyme glyoxalase I present in P. falciparum and T. gondii is missing in Theileria and Babesia, although ortholog of glyoxalase II is present. It is yet to be experimentally validated whether this pathway of production of D-lactate from methylglyoxal is present in Theileria and Babesia.

Sources and fates of metabolites:
- substrate Glycerone-P, from Glycolysis
- product D-Lactate, used in Host
- substrate Propane-1,2-diol, from Host
- substrate Glutathione, from Redox metabolism
- product Glutathione, used in Redox metabolism

Enzymes:
- Aldo-keto reductase; EC Number: 1.1.1.21; Gene id: TP02_0941
- Aldo-keto reductase; EC Number: 1.1.1.21; Gene id: TP03_0318
- Hydroxyacylglutathione hydrolase (Glyoxalase II); EC Number: 3.1.2.6; Gene id: TP01_0292
- Lactoylglutathione lyase (Glyoxalase I); EC Number: 4.4.1.5; Gene id: Missing in annotation
